Uridine Triphosphate
Homo sapiens, Comparative Toxicogenomics Database, MeSH D014544

Uridine Triphosphate results in increased phosphorylation of protein:
- MAPK1, MAPK3 (PMID 15034929)

Uridine Triphosphate results in increased expression of protein:
- IL6 (PMID 24793913)

Interactions in context:
- Uridine Triphosphate inhibits the reaction [Cesium-137 results in increased expression of and affects the localization of H2AX protein modified form] (PMID 32941855)
- [Nicotinic Acids results in increased activity of HCAR2 protein] promotes the reaction [[Uridine Triphosphate results in increased phosphorylation of and results in increased activity of MAPK1 protein] which results in increased abundance of Arachidonic Acids] (PMID 16674924)
- [Nicotinic Acids results in increased activity of HCAR2 protein] promotes the reaction [[Uridine Triphosphate results in increased phosphorylation of and results in increased activity of MAPK3 protein] which results in increased abundance of Arachidonic Acids] (PMID 16674924)
- NF157 compound inhibits the reaction [Uridine Triphosphate results in increased expression of IL6 protein] (PMID 24793913)
- Suramin inhibits the reaction [Uridine Triphosphate results in increased expression of IL6 protein] (PMID 24793913)
- 2-(2-amino-3-methoxyphenyl)-4H-1-benzopyran-4-one inhibits the reaction [Uridine Triphosphate results in increased phosphorylation of and results in increased activity of MAPK1 protein] (PMID 16674924)
- 2-(2-amino-3-methoxyphenyl)-4H-1-benzopyran-4-one inhibits the reaction [[Uridine Triphosphate results in increased phosphorylation of and results in increased activity of MAPK1 protein] which results in increased abundance of Arachidonic Acids] (PMID 16674924)
- Uridine Triphosphate results in increased phosphorylation of and results in increased activity of MAPK1 protein (PMID 16674924)
- [Uridine Triphosphate results in increased phosphorylation of and results in increased activity of MAPK1 protein] which results in increased abundance of Arachidonic Acids (PMID 16674924)
- 2-(2-amino-3-methoxyphenyl)-4H-1-benzopyran-4-one inhibits the reaction [Uridine Triphosphate results in increased phosphorylation of and results in increased activity of MAPK3 protein] (PMID 16674924)
- 2-(2-amino-3-methoxyphenyl)-4H-1-benzopyran-4-one inhibits the reaction [[Uridine Triphosphate results in increased phosphorylation of and results in increased activity of MAPK3 protein] which results in increased abundance of Arachidonic Acids] (PMID 16674924)
- Uridine Triphosphate results in increased phosphorylation of and results in increased activity of MAPK3 protein (PMID 16674924)
- [Uridine Triphosphate results in increased phosphorylation of and results in increased activity of MAPK3 protein] which results in increased abundance of Arachidonic Acids (PMID 16674924)
- Endocannabinoids inhibits the reaction [Uridine Triphosphate binds to and results in increased activity of P2RY2 protein] (PMID 30102254)
- Uridine Triphosphate binds to and results in increased activity of P2RY2 protein (PMID 30102254)
- Uridine Triphosphate inhibits the reaction [Cesium-137 results in increased expression of and affects the localization of TP53BP1 protein] (PMID 32941855)

Effects on cell and tissue processes:
- Uridine Triphosphate inhibits the reaction [Cesium-137 results in increased cellular response to gamma radiation], in Bronchi, Epithelial Cells, Cell Line, Transformed (PMID 32941855)
- 1-(6-((3-methoxyestra-1,3,5(10)-trien-17-yl)amino)hexyl)-1H-pyrrole-2,5-dione inhibits the reaction [Uridine Triphosphate results in increased positive regulation of cytosolic calcium ion concentration], in HEK293 Cells (PMID 23054060)
- Uridine Triphosphate results in increased positive regulation of cytosolic calcium ion concentration, in HEK293 Cells (PMID 23054060)
- Uridine Triphosphate inhibits the reaction [Cesium-137 results in increased positive regulation of response to DNA damage stimulus], in Bronchi, Epithelial Cells, Cell Line, Transformed, Chromosomes (PMID 32941855)
- Uridine Triphosphate inhibits the reaction [[Cesium-137 results in increased positive regulation of response to DNA damage stimulus] which results in increased expression of and affects the localization of H2AX protein modified form], in Bronchi, Epithelial Cells, Cell Line, Transformed, Chromosomes (PMID 32941855)
- Uridine Triphosphate inhibits the reaction [[Cesium-137 results in increased positive regulation of response to DNA damage stimulus] which results in increased expression of and affects the localization of TP53BP1 protein], in Bronchi, Epithelial Cells, Cell Line, Transformed, Chromosomes (PMID 32941855)
- [[Plasticizers co-treated with Cosmetics co-treated with Flame Retardants co-treated with perfluorooctanoic acid co-treated with Phytoestrogens] affects UTP metabolic process] which affects the abundance of Uridine Triphosphate, in MCF-7 Cells (PMID 33325755)
